1,6-anhydro-N-acetylmuramate degradation in Streptomyces coelicolor (strain ATCC BAA-471 / A3(2) / M145)

Class: Amino-sugar metabolism

Member: Anhydro-N-acetylmuramic acid kinase, gene anmK (SCO7595), UniProt Q9EWI9, EC 2.7.1.170
  1,6-anhydro-N-acetyl-beta-muramate + ATP + H2O = N-acetyl-D-muramate 6-phosphate + ADP + H(+) [RHEA:24952]
  Evidence for the pathway: by sequence model
